Relations of Homo sapiens MFF in Comparative Toxicogenomics Database, through Pathway Commons
This database curates links between chemicals and genes. Its gene-to-gene pairs are inferred by rule, often only because both genes are linked to the same chemical, so the cited papers may not show a direct effect.

MFF has its expression controlled by DTYMK [PMID 28683400]; INS [PMID 28628672]; NORAD [PMID 37406984]; PUM2 [PMID 37406984]; TNF.
MFF has its state changed by ABCB1 [PMID 25728017, 28903495]; ALAD [PMID 16341691, 19515364, 20510440, 28903495, 30025905, 30081045]; ALDH2 [PMID 28212632, 28903495]; BACH1 [PMID 28903495, 36096218]; GCLM [PMID 25728017, 28903495]; GSTT1 [PMID 25728017, 28903495]; HECTD4 [PMID 28212632, 28903495]; MT2A [PMID 22005883, 28903495]; MYL2 [PMID 28212632, 28903495]; SLC11A2 [PMID 25483413, 28903495]; SLC4A7 [PMID 17687451, 28903495]; STIM1 [PMID 24953315, 28903495]; TRPC1 [PMID 24953315, 28903495]; VDR [PMID 19515364, 20692022, 23433214, 28903495].
MFF is affected by 3-isobutyl-1-methyl-7H-xanthine [PMID 28628672]; 4,4'-sulfonyldiphenol [PMID 31945527]; Bisphenol B [PMID 34186270]; FR900359 [PMID 37730182]; Glucose [PMID 33962019]; Zinc deficiency [PMID 22171008]; aconitine [PMID 33945864]; aristolochic acid A [PMID 33212167]; benzo[a]pyrene [PMID 26238291, 27901495]; bisphenol A [PMID 25181051, 28628672, 29275510, 30816183, 32528016, 38074096]; bisphenol F [PMID 34186270]; caffeine [PMID 35688186]; calcidiol [PMID 34255241]; copper(II) sulfate [PMID 19549813]; coumarin [PMID 35688186]; desferrioxamine B [PMID 33962019]; dexamethasone [PMID 28628672]; doxorubicin [PMID 29803840, 37406984]; hexadecanoic acid [PMID 32369900]; hydrogen peroxide [PMID 20044591]; indometacin [PMID 28628672]; ivermectin [PMID 32959892]; lead(0) [PMID 28903495]; melatonin [PMID 33962019]; menadione [PMID 20044591].
MFF is affected by oleic acid [PMID 32369900]; paracetamol [PMID 21420995]; perfluorooctanoic acid [PMID 26879310]; temozolomide [PMID 31758290]; valproic acid [PMID 23179753].